GNRHR (gonadotropin-releasing hormone receptor)
Signalling relations curated in SPIKE. Organism: Homo sapiens.

Member of: Rhodopsin-beta (family)
Upstream: SMAD2 activates (+) GNRHR by transcription regulation [Cheng 2005, PMID 15561800]
Upstream: SMAD3 activates (+) GNRHR by transcription regulation [Cheng 2005, PMID 15561800]
Upstream: SMAD4 activates (+) GNRHR by transcription regulation [Cheng 2005, PMID 15561800]
Upstream: NR5A1 activates (+) GNRHR by transcription regulation [Cheng 2005, PMID 15561800]
Upstream: LHX3 regulates (effect not stated) GNRHR by transcription regulation [Granger 2006, PMID 16613990]
Upstream: GNRH1 activates (+) GNRHR [Schally 1971, PMID 4930860]
Downstream: GNRHR activates (+) GNAS [Hawes 1993, PMID 8386608]
Downstream: GNRHR activates (+) GNA11 [Hsieh 1992, PMID 1333052] [Grosse 2000, PMID 10734055]
Downstream: GNRHR activates (+) GNAI1 [Hawes 1993, PMID 8386608]
Downstream: GNRHR activates (+) CTNNB1 [Gardner 2007, PMID 17717075]
Downstream: GNRHR activates (+) APBA1 by transcription regulation [Weiss 2007, PMID 17293448]
Downstream: GNRHR activates (+) SNAP25 [Weiss 2007, PMID 17293448]
Downstream: GNRHR activates (+) MMP14 [Lamari 2006, PMID 17201186]
Downstream: GNRHR activates (+) MMP15 [Lamari 2006, PMID 17201186]
Downstream: GNRHR inhibits (-) MMP9 [Lamari 2006, PMID 17201186]
Downstream: GNRHR activates (+) TIMP2 [Lamari 2006, PMID 17201186]
Downstream: GNRHR activates (+) SCG2 [Song 2003, PMID 12581877]
Downstream: GNRHR inhibits (-) TIMP1 [Lamari 2006, PMID 17201186]
Downstream: GNRHR inhibits (-) TIMP3 [Lamari 2006, PMID 17201186]
Downstream: GNRHR activates (+) CREB1. Arnon coment:It is not shown that the regulation is direct and it very probable that it is not direct. [Song 2003, PMID 12581877]